Kinetic measurements of one enzymatic reaction (part 3 of 6)
Homo sapiens: 6-phosphofructokinase (EC 2.7.1.11), PFKP (Q01813). Source: Kinetic properties of human F4 phosphofructokinase: a poor regulatory enzyme (PMID 6445282).
  ATP + D-Fructose 6-phosphate => ADP + D-Fructose 1,6-bisphosphate; tissue platelet; cofactor Mg2+; rate law Hill Cooperativity; pH 7, 30 °C; concentration(Mg2+) 0.00075 M, concentration(ATP) 0.00025 M, concentration(D-Fructose 6-phosphate) 2.5e-05 to 0.004 M, S_half(D-Fructose 6-phosphate) 0.00027 M, Hill coefficient(D-Fructose 6-phosphate) 0.8
  D-Fructose 6-phosphate + ATP => ADP + D-Fructose 1,6-bisphosphate; tissue platelet; cofactor Mg2+; rate law Hill Cooperativity; pH 7, 30 °C; Hill coefficient(D-Fructose 6-phosphate) 1.2, S_half(D-Fructose 6-phosphate) 0.00062 M, concentration(Mg2+) 0.0015 M, concentration(D-Fructose 6-phosphate) 2.5e-05 to 0.004 M, concentration(ATP) 0.0005 M
  D-Fructose 6-phosphate + ATP => D-Fructose 1,6-bisphosphate + ADP; tissue platelet; cofactor Mg2+; rate law Hill Cooperativity; pH 7, 30 °C; S_half(D-Fructose 6-phosphate) 0.00084 M, Hill coefficient(D-Fructose 6-phosphate) 1.3, concentration(Mg2+) 0.003 M, concentration(D-Fructose 6-phosphate) 2.5e-05 to 0.004 M, concentration(ATP) 0.001 M
  D-Fructose 6-phosphate + ATP => D-Fructose 1,6-bisphosphate + ADP; tissue platelet; cofactor Mg2+; rate law Hill Cooperativity; pH 7, 30 °C; S_half(D-Fructose 6-phosphate) 0.0012 M, concentration(Mg2+) 0.006 M, concentration(ATP) 0.002 M, Hill coefficient(D-Fructose 6-phosphate) 1.5, concentration(D-Fructose 6-phosphate) 2.5e-05 to 0.004 M
Kluyveromyces lactis: 6-phosphofructokinase (EC 2.7.1.11), PFK1 (Q03215), PFK2 (Q03216), PFK1 (Q03215). Source: Purification and characterization of phosphofructokinase from the yeast Kluyveromyces lactis (PMID 9392075).
  ATP + D-Fructose 6-phosphate => ADP + D-Fructose 1,6-bisphosphate; rate law Hill Cooperativity; pH 6.6, 25 °C; Hill coefficient(D-Fructose 6-phosphate) 1.16 ± 0.04, concentration(ATP) 0.003 M, concentration(D-Fructose 6-phosphate) 0 to 0.006 M, S_half(D-Fructose 6-phosphate) 0.00158 ± 0.00011 M, Vmax 0.0004567 ± 1.5e-05 katal l^-1
  D-Fructose 6-phosphate + ATP => ADP + D-Fructose 1,6-bisphosphate; activated by AMP; rate law Hill Cooperativity; pH 6.6, 25 °C; concentration(ATP) 0.003 M, Hill coefficient(D-Fructose 6-phosphate) 1.21 ± 0.04, concentration(AMP) 0.001 M, concentration(D-Fructose 6-phosphate) 0 to 0.006 M, Vmax 0.00041 ± 5e-06 katal l^-1, S_half(D-Fructose 6-phosphate) 0.00037 ± 0.00011 M
  ATP + D-Fructose 6-phosphate => ADP + D-Fructose 1,6-bisphosphate; activated by D-Fructose 2,6-bisphosphate; rate law Hill Cooperativity; pH 6.6, 25 °C; concentration(D-Fructose 2,6-bisphosphate) 0.0001 M, Hill coefficient(D-Fructose 6-phosphate) 1.4 ± 0.07, Vmax 0.0004067 ± 5e-06 katal l^-1, concentration(ATP) 0.003 M, concentration(D-Fructose 6-phosphate) 0 to 0.006 M, S_half(D-Fructose 6-phosphate) 0.00029 ± 0.0001 M
  ATP + D-Fructose 6-phosphate => ADP + D-Fructose 1,6-bisphosphate; rate law Allosteric symmetry model (Monod, Wyman, Changeux); pH 6.6, 25 °C; concentration(D-Fructose 6-phosphate) 0.0003 M, Association constant(ATP) 0.000145 ± 2.4e-05 M, unknown 0.811 ± 0.027, Hill coefficient(ATP) 8, concentration(ATP) 0 to 0.003 M, Association constant(ATP) 9.4e-05 ± 1.8e-05 M, Association constant(ATP) 7e-05 M, Vmax 0.0004333 ± 1.5e-05 katal l^-1
  D-Fructose 6-phosphate + ATP => D-Fructose 1,6-bisphosphate + ADP; activated by AMP; rate law Allosteric symmetry model (Monod, Wyman, Changeux); pH 6.6, 25 °C; concentration(D-Fructose 6-phosphate) 0.0003 M, concentration(ATP) 0 to 0.003 M, Association constant(ATP) 7e-05 M, Hill coefficient(ATP) 8, unknown 0.627 ± 0.133, Association constant(ATP) 0.000139 ± 6.3e-05 M, Association constant(ATP) 8.4e-05 ± 5.5e-05 M, concentration(AMP) 0.001 M, Vmax 0.0004333 ± 1.5e-05 katal l^-1
  D-Fructose 6-phosphate + ATP => D-Fructose 1,6-bisphosphate + ADP; activated by D-Fructose 2,6-bisphosphate; rate law Allosteric symmetry model (Monod, Wyman, Changeux); pH 6.6, 25 °C; Association constant(ATP) 8.4e-05 ± 5.5e-05 M, unknown 0.616 ± 0.133, Association constant(ATP) 0.000139 ± 6.3e-05 M, concentration(D-Fructose 6-phosphate) 0.0003 M, Association constant(ATP) 7e-05 M, Vmax 0.0004333 ± 1.5e-05 katal l^-1, concentration(ATP) 0 to 0.003 M, concentration(D-Fructose 2,6-bisphosphate) 0.0001 M, Hill coefficient(ATP) 8
  D-Fructose 6-phosphate + ATP => D-Fructose 1,6-bisphosphate + ADP; activated by AMP; rate law Hill Cooperativity; pH 6.6, 25 °C; concentration(ATP) 0.003 M, Hill coefficient(AMP) 1.21 ± 0.08, concentration(AMP) 0 to 0.005 M, concentration(D-Fructose 6-phosphate) 0.0003 M, S_half(AMP) 0.0004 ± 2e-05 M, Vmax 6.033e-05 ± 3.333e-06 katal l^-1, Vmax 0.0002183 ± 3.333e-06 katal l^-1
  D-Fructose 6-phosphate + ATP => D-Fructose 1,6-bisphosphate + ADP; activated by D-Fructose 2,6-bisphosphate; rate law Hill Cooperativity; pH 6.6, 25 °C; Vmax 6.517e-05 ± 3.333e-06 katal l^-1, Hill coefficient(D-Fructose 2,6-bisphosphate) 1.46 ± 0.08, S_half(D-Fructose 2,6-bisphosphate) 4.7e-05 ± 2e-06 M, concentration(ATP) 0.003 M, concentration(D-Fructose 2,6-bisphosphate) 0 to 0.0005 M, Vmax 0.00025 ± 3.333e-06 katal l^-1, concentration(D-Fructose 6-phosphate) 0.0003 M
Lactobacillus acidophilus: 6-phosphofructokinase (EC 2.7.1.11), pfkA (Q5FKG6). Source: Allosteric and non-allosteric phosphofructokinases from Lactobacilli. Purification and properties of phosphofructokinases from L. plantarum and L. acidophilus (PMID 15608).
  D-Fructose 6-phosphate + ATP => D-Fructose 1,6-bisphosphate + ADP; rate law Hill Cooperativity; pH 6, 25 °C; S_half(D-Fructose 6-phosphate) 0.00027 M, concentration(ATP) 0.001 M, concentration(D-Fructose 6-phosphate) 0 to 0.003 M, Hill coefficient(D-Fructose 6-phosphate) 1.1, Vmax 1.65e-05 M s^-1
  ATP + D-Fructose 6-phosphate => D-Fructose 1,6-bisphosphate + ADP; rate law Hill Cooperativity; pH 7.6, 25 °C; Hill coefficient(D-Fructose 6-phosphate) 1.8, Vmax 1.467e-05 M s^-1, concentration(D-Fructose 6-phosphate) 0 to 0.003 M, concentration(ATP) 0.001 M, S_half(D-Fructose 6-phosphate) 0.00037 M
  ATP + D-Fructose 6-phosphate => ADP + D-Fructose 1,6-bisphosphate; rate law Hill Cooperativity; pH 8.5, 25 °C; concentration(D-Fructose 6-phosphate) 0 to 0.003 M, concentration(ATP) 0.001 M, S_half(D-Fructose 6-phosphate) 0.00096 M, Vmax 1.3e-05 M s^-1, Hill coefficient(D-Fructose 6-phosphate) 2.5
  D-Fructose 6-phosphate + ATP => D-Fructose 1,6-bisphosphate + ADP; rate law Hill Cooperativity; pH 8.5, 25 °C; S_half(D-Fructose 6-phosphate) 0.00012 M, concentration(ATP) 0.0001 M, concentration(D-Fructose 6-phosphate) 0 to 0.002 M, Vmax 8.667e-06 M s^-1, Hill coefficient(D-Fructose 6-phosphate) 1.3
  ATP + D-Fructose 6-phosphate => ADP + D-Fructose 1,6-bisphosphate; rate law Hill Cooperativity; pH 8.5, 25 °C; concentration(ATP) 0.001 M, concentration(D-Fructose 6-phosphate) 0 to 0.002 M, S_half(D-Fructose 6-phosphate) 0.00038 M, Hill coefficient(D-Fructose 6-phosphate) 2.6, Vmax 1.383e-05 M s^-1
  ATP + D-Fructose 6-phosphate => D-Fructose 1,6-bisphosphate + ADP; rate law Hill Cooperativity; pH 8.5, 25 °C; concentration(ATP) 0.004 M, S_half(D-Fructose 6-phosphate) 0.00052 M, concentration(D-Fructose 6-phosphate) 0 to 0.002 M, Vmax 1.683e-05 M s^-1, Hill coefficient(D-Fructose 6-phosphate) 3.6
  ATP + D-Fructose 6-phosphate => ADP + D-Fructose 1,6-bisphosphate; rate law Hill Cooperativity; pH 8.5, 25 °C; concentration(ATP) 0.004 M, S_half(D-Fructose 6-phosphate) 0.00097 M, concentration(D-Fructose 6-phosphate) 0 to 0.003 M, concentration(ADP) 0.005 M, Hill coefficient(D-Fructose 6-phosphate) 2.4, Vmax 9e-06 M s^-1
  ATP + D-Fructose 6-phosphate => D-Fructose 1,6-bisphosphate + ADP; rate law Hill Cooperativity; pH 8.5, 25 °C; S_half(D-Fructose 6-phosphate) 0.00096 M, Hill coefficient(D-Fructose 6-phosphate) 2.5, Vmax 1.5e-05 M s^-1, concentration(ATP) 0.004 M, concentration(D-Fructose 6-phosphate) 0 to 0.003 M
  D-Fructose 6-phosphate + ATP => D-Fructose 1,6-bisphosphate + ADP; rate law Hill Cooperativity; pH 8.5, 25 °C; concentration(D-Fructose 6-phosphate) 0 to 0.003 M, Vmax 2.883e-05 M s^-1, concentration(ATP) 0.004 M, Hill coefficient(D-Fructose 6-phosphate) 0.8, S_half(D-Fructose 6-phosphate) 0.00178 M, concentration(D-Fructose 1,6-bisphosphate) 0.005 M
  ATP + D-Fructose 6-phosphate => D-Fructose 1,6-bisphosphate + ADP; rate law Hill Cooperativity; pH 8, 25 °C; Hill coefficient(D-Fructose 6-phosphate) 2.2, concentration(ATP) 0.001 M, concentration(D-Fructose 6-phosphate) 0 to 0.003 M
Lactobacillus casei: 6-phosphofructokinase (EC 2.7.1.11).
  D-Fructose 6-phosphate + ATP => ADP + D-Fructose 1,6-bisphosphate; rate law Michaelis-Menten; pH 7.2; concentration(D-Fructose 6-phosphate) 0.0005 to 0.004 M, concentration(unknown compound) 0.033 mg/ml, concentration(ATP) 0.0006 to 0.001 M, Km(D-Fructose 6-phosphate) 0.00143 M
Lactobacillus casei: 6-phosphofructokinase (EC 2.7.1.11). Source: Kinetic characteristics of phosphofructokinase from Lactobacillus casei var. Rhamnosus ATCC 7469 and Lactobacillus plantarum ATCC 14917 (PMID 4334531).
  D-Fructose 6-phosphate + ATP => ADP + D-Fructose 1,6-bisphosphate; rate law Michaelis-Menten; pH 7.2; concentration(ATP) 0.0002 to 0.002 M, Km(ATP) 0.00037 M, concentration(D-Fructose 6-phosphate) 0.00012 to 0.0012 M, concentration(unknown compound) 0.033 mg/ml
Lactobacillus delbrueckii subsp. bulgaricus: 6-phosphofructokinase (EC 2.7.1.11), pfkA (P80019). Source: Kinetic and structural characterization of phosphofructokinase from Lactobacillus bulgaricus (PMID 16285731).
  ATP + D-Fructose 6-phosphate => D-Fructose 1,6-bisphosphate + ADP; rate law Michaelis-Menten; recombinant; pH 8, 25 °C; Vmax 0.004 katal g^-1, concentration(D-Fructose 6-phosphate) 0.01 M, Km(ATP) 0.00035 M, concentration(ATP) 0 to 0.1 M
  ATP + D-Fructose 6-phosphate => ADP + D-Fructose 1,6-bisphosphate; rate law Michaelis-Menten; recombinant; pH 8, 25 °C; concentration(D-Fructose 6-phosphate) 0 to 0.01 M, Vmax 0.004 katal g^-1, Km(D-Fructose 6-phosphate) 2.1e-05 M, concentration(ATP) 0.015 M
  ATP + D-Fructose 6-phosphate => ADP + D-Fructose 1,6-bisphosphate; rate law Michaelis-Menten; recombinant; pH 6, 25 °C; Vmax 0.004 katal g^-1, concentration(ATP) 0.015 M, concentration(D-Fructose 6-phosphate) 0 to 0.01 M, Km(D-Fructose 6-phosphate) 7e-05 M
  D-Fructose 6-phosphate + ATP => ADP + D-Fructose 1,6-bisphosphate; inhibited by Phosphoenolpyruvate; rate law Allosteric inhibition; recombinant; pH 8, 25 °C; concentration(D-Fructose 6-phosphate) 0.005 M, Ki(Phosphoenolpyruvate) 0.024 ± 0.002 M, concentration(ATP) 0.015 M, Ki(ADP) 0.028 ± 0.008 M, Km(D-Fructose 6-phosphate) 2e-05 ± 5e-06 M
Lactobacillus plantarum: 6-phosphofructokinase (EC 2.7.1.11). Source: Kinetic characteristics of phosphofructokinase from Lactobacillus casei var. Rhamnosus ATCC 7469 and Lactobacillus plantarum ATCC 14917 (PMID 4334531).
  ATP + D-Fructose 6-phosphate => D-Fructose 1,6-bisphosphate + ADP; rate law Michaelis-Menten; pH 7.2; Km(ATP) 0.00067 M, concentration(unknown compound) 0.08 mg/ml, concentration(ATP) 0.0004 to 0.001 M, concentration(D-Fructose 6-phosphate) 0.0006 to 0.0009 M
  D-Fructose 6-phosphate + ATP => D-Fructose 1,6-bisphosphate + ADP; rate law Michaelis-Menten; pH 7.2; concentration(D-Fructose 6-phosphate) 0.00014 to 0.002 M, concentration(ATP) 0.0001 to 0.0008 M, Km(D-Fructose 6-phosphate) 0.00067 M, concentration(unknown compound) 0.08 mg/ml
Lactobacillus plantarum: 6-phosphofructokinase (EC 2.7.1.11), pfkA (Q88VY1). Source: Allosteric and non-allosteric phosphofructokinases from Lactobacilli. Purification and properties of phosphofructokinases from L. plantarum and L. acidophilus (PMID 15608).
  D-Fructose 6-phosphate + ATP => ADP + D-Fructose 1,6-bisphosphate; rate law Hill Cooperativity; pH 5.5, 25 °C; concentration(ATP) 0.001 M, concentration(D-Fructose 6-phosphate) 0 to 0.003 M, Vmax 1.55e-05 M s^-1, Hill coefficient(D-Fructose 6-phosphate) 1.1, S_half(D-Fructose 6-phosphate) 0.00065 M
  ATP + D-Fructose 6-phosphate => ADP + D-Fructose 1,6-bisphosphate; rate law Hill Cooperativity; pH 7.6, 25 °C; S_half(D-Fructose 6-phosphate) 0.00022 M, concentration(ATP) 0.001 M, Vmax 1.483e-05 M s^-1, concentration(D-Fructose 6-phosphate) 0 to 0.003 M, Hill coefficient(D-Fructose 6-phosphate) 1
  ATP + D-Fructose 6-phosphate => D-Fructose 1,6-bisphosphate + ADP; rate law Hill Cooperativity; pH 8.5, 25 °C; concentration(D-Fructose 6-phosphate) 0 to 0.003 M, concentration(ATP) 0.001 M, Vmax 1.15e-05 M s^-1, Hill coefficient(D-Fructose 6-phosphate) 1.1, S_half(D-Fructose 6-phosphate) 0.00036 M
  ATP + D-Fructose 6-phosphate => D-Fructose 1,6-bisphosphate + ADP; rate law Michaelis-Menten; pH 5.5, 25 °C; concentration(ATP) 0.001 M, concentration(D-Fructose 6-phosphate) 0 to 0.003 M, Km(D-Fructose 6-phosphate) 0.00077 M, Vmax 1.55e-05 M s^-1
  D-Fructose 6-phosphate + ATP => ADP + D-Fructose 1,6-bisphosphate; rate law Michaelis-Menten; pH 7.6, 25 °C; concentration(D-Fructose 6-phosphate) 0 to 0.003 M, Km(D-Fructose 6-phosphate) 0.00022 M, concentration(ATP) 0.001 M, Vmax 1.483e-05 M s^-1
  D-Fructose 6-phosphate + ATP => D-Fructose 1,6-bisphosphate + ADP; rate law Michaelis-Menten; pH 8.5, 25 °C; concentration(ATP) 0.001 M, Vmax 1.15e-05 M s^-1, Km(D-Fructose 6-phosphate) 0.00039 M, concentration(D-Fructose 6-phosphate) 0 to 0.003 M
Lactococcus lactis subsp. lactis: 6-phosphofructokinase (EC 2.7.1.11). Source: Plasmid linkage of the D-tagatose 6-phosphate pathway in Streptococcus lactis: effect on lactose and galactose metabolism (PMID 6294064).
  ATP + D-Fructose 6-phosphate => ADP + D-Fructose 1,6-bisphosphate; concentration(D-Fructose 6-phosphate) 0.01 M, specific enz. activity 1.55e-05 mol s^-1 g^-1, concentration(ATP) 0.002 M
  D-Fructose 6-phosphate + ATP => D-Fructose 1,6-bisphosphate + ADP; specific enz. activity 1.567e-05 mol s^-1 g^-1, concentration(ATP) 0.002 M, concentration(D-Fructose 6-phosphate) 0.01 M
  ATP + D-Fructose 6-phosphate => ADP + D-Fructose 1,6-bisphosphate; concentration(D-Fructose 6-phosphate) 0.01 M, concentration(ATP) 0.002 M, specific enz. activity 1.467e-05 mol s^-1 g^-1
  ATP + D-Fructose 6-phosphate => ADP + D-Fructose 1,6-bisphosphate; concentration(ATP) 0.002 M, specific enz. activity 1.283e-05 mol s^-1 g^-1, concentration(D-Fructose 6-phosphate) 0.01 M
Lactococcus lactis subsp. lactis: 6-phosphofructokinase (EC 2.7.1.11), pfkA (P0DOB6). Source: Phosphofructokinase from Streptococcus lactis (PMID 6218377).
  D-Fructose 6-phosphate + ATP => D-Fructose 1,6-bisphosphate + ADP; pH 7.5; concentration(D-Fructose 6-phosphate) 0.002 M, Km(ATP) 0.00018 M, concentration(ATP) 0 to 0.002 M
  ATP + D-Fructose 6-phosphate => ADP + D-Fructose 1,6-bisphosphate; pH 7.5; Hill coefficient(D-Fructose 6-phosphate) 2.6 to 3.2, concentration(D-Fructose 6-phosphate) 0 to 0.002 M, concentration(ATP) 0.002 M, Km(D-Fructose 6-phosphate) 0.00025 M
  D-Fructose 6-phosphate + ATP => ADP + D-Fructose 1,6-bisphosphate; inhibited by Phosphate; concentration(ATP) 0.002 M, IC50(Orthophosphate) 0.01 M, concentration(D-Fructose 6-phosphate) 0.00025 M
  D-Fructose 6-phosphate + ATP => D-Fructose 1,6-bisphosphate + ADP; activated by NH4+; pH 7.5; concentration(ATP) 0.002 M, concentration(D-Fructose 6-phosphate) 0.002 M, Activation constant(NH4+) 0.0003 M
  D-Fructose 6-phosphate + ATP => D-Fructose 1,6-bisphosphate + ADP; pH 7.5; Activation constant(ADP) 0.0003 M, concentration(ATP) 0.002 M, concentration(D-Fructose 6-phosphate) 0.00025 M
Lactococcus lactis subsp. lactis: 6-phosphofructokinase (EC 2.7.1.11), pfkA (P0DOB6). Source: Plasmid linkage of the D-tagatose 6-phosphate pathway in Streptococcus lactis: effect on lactose and galactose metabolism (PMID 6294064).
  D-Fructose 6-phosphate + ATP => D-Fructose 1,6-bisphosphate + ADP; concentration(ATP) 0.002 M, concentration(D-Fructose 6-phosphate) 0.01 M, specific enz. activity 1.283e-05 mol s^-1 g^-1
  D-Fructose 6-phosphate + ATP => ADP + D-Fructose 1,6-bisphosphate; concentration(D-Fructose 6-phosphate) 0.01 M, specific enz. activity 1.6e-05 mol s^-1 g^-1, concentration(ATP) 0.002 M
Leishmania donovani: 6-phosphofructokinase (EC 2.7.1.11).
  ATP + D-Fructose 6-phosphate => D-Fructose 1,6-bisphosphate + ADP; rate law Hill Cooperativity; recombinant; pH 8, 25 °C; concentration(ATP) 0.001 M, Hill coefficient(D-Fructose 6-phosphate) 1.41, S_half(D-Fructose 6-phosphate) 0.0036 ± 0.00048 M, concentration(D-Fructose 6-phosphate) 0 to 0.01 M
Leishmania donovani: 6-phosphofructokinase (EC 2.7.1.11), pfk (Q9BIC6). Source: Leishmania donovani phosphofructokinase. Gene characterization, biochemical properties and structure-modeling studies (PMID 12180974).
  D-Fructose 6-phosphate + ATP => ADP + D-Fructose 1,6-bisphosphate; activated by AMP; cofactor Mg2+; rate law Hyperbolic; recombinant; pH 8, 25 °C; concentration(AMP) 0.0015 M, concentration(D-Fructose 6-phosphate) 0 to 0.01 M, concentration(ATP) 0.001 M, Km(D-Fructose 6-phosphate) 0.000157 ± 2.8e-05 M
Mus musculus: 6-phosphofructokinase (EC 2.7.1.11).
  ATP + D-Fructose 6-phosphate => D-Fructose 1,6-bisphosphate + ADP; pH 7, 38 °C; concentration(ATP) 0.001 M, Km(D-Fructose 6-phosphate) 0.00027 M
  D-Fructose 6-phosphate + ATP => ADP + D-Fructose 1,6-bisphosphate; pH 7, 26 °C; concentration(D-Fructose 6-phosphate) 0.0002 M, Km(ATP) 2.5e-05 M
Mus musculus: 6-phosphofructokinase (EC 2.7.1.11). Source: Increased glucose metabolism and ATP level in brain tissue of Huntington's disease transgenic mice (PMID 18721135).
  D-Fructose 6-phosphate + ATP => ADP + D-Fructose 1,6-bisphosphate; tissue brain; Vmax 7e-06 ± 8.667e-07 mol s^-1 g^-1
  ATP + D-Fructose 6-phosphate => ADP + D-Fructose 1,6-bisphosphate; tissue brain; Vmax 9.433e-06 ± 1.017e-06 mol s^-1 g^-1
  ATP + D-Fructose 6-phosphate => D-Fructose 1,6-bisphosphate + ADP; tissue brain; Vmax 4.117e-06 ± 8.333e-07 mol s^-1 g^-1
  D-Fructose 6-phosphate + ATP => ADP + D-Fructose 1,6-bisphosphate; tissue brain; Vmax 4.267e-06 ± 2.333e-07 mol s^-1 g^-1
Mus musculus: 6-phosphofructokinase (EC 2.7.1.11), Pfkl (P12382). Source: Increased ATP inhibition of liver phosphofructokinase from genetically diabetic mice (PMID 6446714).
  D-Fructose 6-phosphate + ATP => ADP + D-Fructose 1,6-bisphosphate; tissue liver; S_half(D-Fructose 6-phosphate) 0.00027 M, IC50(ATP) 0.00065 M, concentration(D-Fructose 6-phosphate) 0 to 0.001 M, Vmax 0.0005 to 0.001 katal g^-1, concentration(ATP) 0 to 0.0015 M
  D-Fructose 6-phosphate + ATP => D-Fructose 1,6-bisphosphate + ADP; tissue liver; concentration(D-Fructose 6-phosphate) 0 to 0.001 M, IC50(ATP) 0.0004 M, concentration(ATP) 0 to 0.0015 M, S_half(D-Fructose 6-phosphate) 0.00046 M
Mus musculus: 6-phosphofructokinase (EC 2.7.1.11), Pfkl (P12382), Pfkm (P47857), Pfkp (Q9WUA3), Pfkl (P12382). Source: Analysis of phosphofructokinase subunits and isozymes in ascites tumor cells and its original tissue, murine mammary gland (PMID 9199509).
  D-Fructose 6-phosphate + ATP => ADP + D-Fructose 1,6-bisphosphate; tissue mammary gland; activated by D-Fructose 2,6-bisphosphate; rate law Activation; pH 7.2, 25 °C; concentration(ATP) 0.001 M, Activation constant(D-Fructose 2,6-bisphosphate) 5e-08 M, concentration(D-Fructose 2,6-bisphosphate) 0 to 5e-05 M, concentration(D-Fructose 6-phosphate) 0.001 M
  D-Fructose 6-phosphate + ATP => D-Fructose 1,6-bisphosphate + ADP; tissue mammary gland; inhibited by Phosphoenolpyruvate; rate law Inhibition; pH 7.2, 25 °C; concentration(ATP) 0.001 M, concentration(D-Fructose 6-phosphate) 0.001 M, Ki(Phosphoenolpyruvate) 0.00083 M, concentration(Phosphoenolpyruvate) 0 to 0.008 M
Mus musculus: 6-phosphofructokinase (EC 2.7.1.11), Pfkm (P47857). Source: Application of metabolic control analysis to the study of toxic effects of copper in muscle glycolysis (PMID 10069389).
  D-Fructose 6-phosphate + ATP => ADP + D-Fructose 1,6-bisphosphate; tissue leg muscle; rate law Hill Cooperativity; pH 7.4, 37 °C; Hill coefficient(D-Fructose 6-phosphate) 1.474, Vmax 7.233e-06 mol s^-1 g^-1, S_half(D-Fructose 6-phosphate) 6.1e-05 M
  D-Fructose 6-phosphate + ATP => D-Fructose 1,6-bisphosphate + ADP; tissue leg muscle; inhibited by Cu2+; rate law Hill Cooperativity; pH 7.4, 37 °C; S_half(D-Fructose 6-phosphate) 6.1e-05 M, concentration(Cu2+) 0 to 1e-05 M, Vmax 5.555e-07 mol s^-1 g^-1, Hill coefficient(D-Fructose 6-phosphate) 1.474, IC50(Cu2+) 6.4e-06 M
Mus musculus: 6-phosphofructokinase (EC 2.7.1.11), Pfkm (P47857). Source: Comparison of control analysis data using different approaches: modelling and experiments with muscle extract (PMID 9414093).
  D-Fructose 6-phosphate + ATP => ADP + D-Fructose 1,6-bisphosphate; tissue muscle; rate law Hill Cooperativity; pH 7.4, 37 °C; Hill coefficient(D-Fructose 6-phosphate) 1.474, Vmax 7.233e-06 mol s^-1 g^-1, S_half(D-Fructose 6-phosphate) 6.1e-05 M
Mus musculus: 6-phosphofructokinase (EC 2.7.1.11), Pfkm (P47857), Pfkl (P12382), Pfkl (P12382). Source: Increased ATP inhibition of liver phosphofructokinase from genetically diabetic mice (PMID 6446714).
  ATP + D-Fructose 6-phosphate => ADP + D-Fructose 1,6-bisphosphate; tissue liver; concentration(D-Fructose 6-phosphate) 0.001 M, Vmax 0 to 0.0001667 katal g^-1, IC50(ATP) 0.002 M
Mus musculus: 6-phosphofructokinase (EC 2.7.1.11), Pfkp (Q9WUA3), Pfkl (P12382), Pfkm (P47857), Pfkp (Q9WUA3). Source: Analysis of phosphofructokinase subunits and isozymes in ascites tumor cells and its original tissue, murine mammary gland (PMID 9199509).
  D-Fructose 6-phosphate + ATP => D-Fructose 1,6-bisphosphate + ADP; tissue Ehrlich ascites tumor cell; inhibited by Phosphoenolpyruvate; rate law Inhibition; pH 7.2, 25 °C; concentration(D-Fructose 6-phosphate) 0.001 M, concentration(ATP) 0.001 M, Ki(Phosphoenolpyruvate) 0.00083 M, concentration(Phosphoenolpyruvate) 0 to 0.008 M
Musa acuminata: 6-phosphofructokinase (EC 2.7.1.11).
  D-Fructose 6-phosphate + ATP => D-Fructose 1,6-bisphosphate + ADP; rate law Michaelis-Menten; pH 8, 25 °C; Km(ATP) 3.4e-05 M, Vmax 0.0001017 mol s^-1 g^-1, Vmax/Km(ATP) 2.983 l g^-1 s^-1, concentration(D-Fructose 6-phosphate) 0.004 M, concentration(ATP) 0 to 0.001 M
  D-Fructose 6-phosphate + ATP => ADP + D-Fructose 1,6-bisphosphate; rate law Hill Cooperativity; pH 8, 25 °C; concentration(ATP) 0.001 M, Hill coefficient(D-Fructose 6-phosphate) 1.9, concentration(D-Fructose 6-phosphate) 0 to 0.004 M, S_half(D-Fructose 6-phosphate) 0.00054 M, Vmax 0.0001017 mol s^-1 g^-1
  D-Fructose 6-phosphate + ATP => D-Fructose 1,6-bisphosphate + ADP; rate law Michaelis-Menten; pH 7.3, 25 °C; concentration(D-Fructose 6-phosphate) 0.004 M, Km(ATP) 2.1e-05 M, Vmax 9.333e-05 mol s^-1 g^-1, concentration(ATP) 0 to 0.001 M, Vmax/Km(ATP) 4.433 l g^-1 s^-1
  ATP + D-Fructose 6-phosphate => ADP + D-Fructose 1,6-bisphosphate; rate law Hill Cooperativity; pH 7.3, 25 °C; concentration(D-Fructose 6-phosphate) 0 to 0.004 M, Vmax 9.333e-05 mol s^-1 g^-1, concentration(ATP) 0.001 M, Hill coefficient(D-Fructose 6-phosphate) 1.6, S_half(D-Fructose 6-phosphate) 9e-05 M
Mustela vison: 6-phosphofructokinase (EC 2.7.1.11). Source: Activities of carbohydrate and amino acid metabolizing enzymes from liver of mink (Mustela vison) and preliminary observations on steady state kinetics of the enzymes (PMID 7584847).
  ATP + D-Fructose 6-phosphate => ADP + D-Fructose 1,6-bisphosphate; tissue liver; cofactor Mg2+; rate law Michaelis-Menten; pH 9, 37 °C; concentration(Mg2+) 0.0013 M, Km(D-Fructose 6-phosphate) 0.000152 ± 2e-05 M, concentration(ATP) 0.0013 M, concentration(D-Fructose 6-phosphate) 0 to 0.0019 M
  D-Fructose 6-phosphate + ATP => D-Fructose 1,6-bisphosphate + ADP; tissue liver; cofactor Mg2+; rate law Substrate inhibition; pH 9, 37 °C; concentration(ATP) 0 to 0.0013 M, Km(ATP) 0.000112 M, concentration(Mg2+) 0.0013 M, concentration(D-Fructose 6-phosphate) 0.0019 M
  ATP + D-Fructose 6-phosphate => ADP + D-Fructose 1,6-bisphosphate; tissue liver; cofactor Mg2+; concentration(Mg2+) 0 to 0.0013 M, S_half(Mg2+) 0.0005 M, concentration(ATP) 0.0013 M, concentration(D-Fructose 6-phosphate) 0.0019 M
Mytilus galloprovincialis: 6-phosphofructokinase (EC 2.7.1.11). Source: In vivo phosphorylation of phosphofructokinase from the bivalve mollusk Mytilus galloprovincialis (PMID 9606959).
  D-Fructose 6-phosphate + ATP => ADP + D-Fructose 1,6-bisphosphate; tissue mantle; S_half(D-Fructose 6-phosphate) 0.00046 ± 2e-05 M, concentration(ATP) 0.0017 M
  ATP + D-Fructose 6-phosphate => ADP + D-Fructose 1,6-bisphosphate; tissue mantle; activated by AMP; rate law Activation; pH 7, 20 °C; concentration(ATP) 0.0017 M, concentration(D-Fructose 6-phosphate) 0.0001 M, Activation constant(AMP) 3.4e-05 ± 3e-06 M
  D-Fructose 6-phosphate + ATP => ADP + D-Fructose 1,6-bisphosphate; tissue mantle; concentration(D-Fructose 6-phosphate) 0.0003 M, IC50(ATP) 0.00048 ± 9e-05 M
  D-Fructose 6-phosphate + ATP => ADP + D-Fructose 1,6-bisphosphate; tissue mantle; concentration(ATP) 0.0017 M, S_half(D-Fructose 6-phosphate) 0.00044 ± 6e-05 M
  ATP + D-Fructose 6-phosphate => ADP + D-Fructose 1,6-bisphosphate; tissue mantle; activated by AMP; rate law Activation; pH 7, 20 °C; concentration(ATP) 0.0017 M, concentration(D-Fructose 6-phosphate) 0.0001 M, Activation constant(AMP) 3.3e-05 ± 4e-06 M
  D-Fructose 6-phosphate + ATP => D-Fructose 1,6-bisphosphate + ADP; tissue mantle; IC50(ATP) 0.0004 ± 7e-05 M, concentration(D-Fructose 6-phosphate) 0.0003 M
  D-Fructose 6-phosphate + ATP => ADP + D-Fructose 1,6-bisphosphate; tissue mantle; S_half(D-Fructose 6-phosphate) 0.00065 ± 0.00015 M, concentration(ATP) 0.0017 M
  ATP + D-Fructose 6-phosphate => D-Fructose 1,6-bisphosphate + ADP; tissue mantle; concentration(ATP) 0.0017 M, S_half(D-Fructose 6-phosphate) 0.00023 ± 8e-05 M
  D-Fructose 6-phosphate + ATP => D-Fructose 1,6-bisphosphate + ADP; tissue mantle; activated by AMP; rate law Activation; pH 7, 20 °C; Activation constant(AMP) 6.7e-05 ± 7e-06 M, concentration(D-Fructose 6-phosphate) 0.0001 M, concentration(ATP) 0.0017 M
  ATP + D-Fructose 6-phosphate => ADP + D-Fructose 1,6-bisphosphate; tissue mantle; activated by AMP; rate law Activation; pH 7, 20 °C; Activation constant(AMP) 2.5e-05 ± 6e-06 M, concentration(D-Fructose 6-phosphate) 0.0001 M, concentration(ATP) 0.0017 M
  ATP + D-Fructose 6-phosphate => D-Fructose 1,6-bisphosphate + ADP; tissue mantle; concentration(D-Fructose 6-phosphate) 0.0003 M, IC50(ATP) 0.00032 ± 3e-05 M
  ATP + D-Fructose 6-phosphate => ADP + D-Fructose 1,6-bisphosphate; tissue mantle; concentration(D-Fructose 6-phosphate) 0.0003 M, IC50(ATP) 0.00042 ± 3e-05 M
Oncorhynchus mykiss: 6-phosphofructokinase (EC 2.7.1.11). Source: Phosphofructokinase from white muscle of the rainbow trout, Oncorhynchus mykiss: purification and properties (PMID 1477103).
  ATP + D-Fructose 6-phosphate => D-Fructose 1,6-bisphosphate + ADP; tissue white muscle; rate law Hill Cooperativity; pH 7.2, 22 °C; Hill coefficient(D-Fructose 6-phosphate) 1.86 ± 0.09, concentration(D-Fructose 6-phosphate) 0 to 0.005 M, S_half(D-Fructose 6-phosphate) 0.00136 ± 1e-05 M, concentration(ATP) 0.001 M
  D-Fructose 6-phosphate + ATP => ADP + D-Fructose 1,6-bisphosphate; tissue white muscle; pH 7.2, 22 °C; concentration(D-Fructose 6-phosphate) 0.0004 M, concentration(ATP) 0 to 0.001 M, Km(ATP) 3e-05 ± 4e-06 M, Hill coefficient(ATP) 0.98 ± 0.04
  D-Fructose 6-phosphate + ATP => ADP + D-Fructose 1,6-bisphosphate; tissue white muscle; rate law Substrate inhibition; pH 7.2, 22 °C; Hill coefficient(ATP) 1.21 ± 0.16, concentration(D-Fructose 6-phosphate) 0.0004 M, IC50(ATP) 0.00099 ± 9e-05 M, concentration(ATP) 0 to 0.001 M
  ATP + D-Fructose 6-phosphate => D-Fructose 1,6-bisphosphate + ADP; tissue white muscle; inhibited by Citrate; IC50(Citrate) 0.00012 ± 1e-05 M, concentration(ATP) 0.001 M, concentration(D-Fructose 6-phosphate) 0.0002 M
  D-Fructose 6-phosphate + ATP => D-Fructose 1,6-bisphosphate + ADP; tissue white muscle; inhibited by Phosphoenolpyruvate; concentration(D-Fructose 6-phosphate) 0.0002 M, concentration(ATP) 0.001 M, IC50(Phosphoenolpyruvate) 0.00059 ± 0.00011 M
  ATP + D-Fructose 6-phosphate => ADP + D-Fructose 1,6-bisphosphate; tissue white muscle; activated by NH4Cl; rate law Activation; pH 7.2, 22 °C; Activation constant(NH4Cl) 0.00403 ± 0.00014 M, Hill coefficient(NH4Cl) 2.06 ± 0.06, concentration(ATP) 0.0034 M, concentration(D-Fructose 6-phosphate) 0.00016 M
  ATP + D-Fructose 6-phosphate => ADP + D-Fructose 1,6-bisphosphate; tissue white muscle; activated by AMP; rate law Activation; pH 7.2, 22 °C; concentration(ATP) 0.0034 M, Hill coefficient(AMP) 2.02 ± 0.01, Activation constant(AMP) 0.0006 ± 1e-05 M, concentration(D-Fructose 6-phosphate) 0.00016 M
  D-Fructose 6-phosphate + ATP => D-Fructose 1,6-bisphosphate + ADP; tissue white muscle; activated by D-Fructose 2,6-bisphosphate; rate law Activation; pH 7.2, 22 °C; Hill coefficient(D-Fructose 2,6-bisphosphate) 2.24 ± 0.05, concentration(ATP) 0.0034 M, Activation constant(D-Fructose 2,6-bisphosphate) 6.6e-07 ± 2e-08 M, concentration(D-Fructose 6-phosphate) 0.00016 M
Oryctolagus cuniculus: 6-phosphofructokinase (EC 2.7.1.11).
  D-Fructose 6-phosphate + ATP => ADP + D-Fructose 1,6-bisphosphate; rate law Michaelis-Menten; pH 8, 22 °C; Km(ATP) 4.3e-05 M, concentration(ATP) 0 to 0.00043 M
  ATP + D-Fructose 6-phosphate => D-Fructose 1,6-bisphosphate + ADP; rate law Michaelis-Menten; pH 8, 22 °C; Km(ATP) 2.3e-05 M, concentration(ATP) 0 to 0.00023 M
Oryctolagus cuniculus: 6-phosphofructokinase (EC 2.7.1.11). Source: Sedoheptulose-7-phosphate kinase activity of phosphofructokinase from the different tissues of rabbit (PMID 4272358).
  ATP + D-Fructose 6-phosphate => ADP + D-Fructose 1,6-bisphosphate; tissue liver; cofactor Mg2+; rate law Michaelis-Menten; pH 7.5, 25 °C; Km(D-Fructose 6-phosphate) 2.9e-05 M, concentration(D-Fructose 6-phosphate) 0 to 0.005 M, concentration(ATP) 8.8e-05 M, concentration(Mg2+) 0.003 M
  ATP + D-Fructose 6-phosphate => D-Fructose 1,6-bisphosphate + ADP; tissue liver; cofactor Mg2+; concentration(Mg2+) 0.003 M, concentration(ATP) 8.8e-05 M, concentration(D-Fructose 6-phosphate) 0 to 0.005 M, S_half(D-Fructose 6-phosphate) 5e-05 M
  ATP + D-Fructose 6-phosphate => ADP + D-Fructose 1,6-bisphosphate; tissue liver; activated by AMP, Phosphate, Ammonium sulfate; cofactor Mg2+; rate law Michaelis-Menten; pH 7.5, 25 °C; concentration(D-Fructose 6-phosphate) 0 to 0.005 M, concentration(AMP) 0.000185 M, concentration(Phosphate) 0.0025 M, Km(D-Fructose 6-phosphate) 1.45e-05 M, concentration(Ammonium sulfate) 0.005 M, concentration(Mg2+) 0.003 M, concentration(ATP) 7.8e-05 M
Oryctolagus cuniculus: 6-phosphofructokinase (EC 2.7.1.11), PFKM (P00511). Source: Interaction of phosphofructokinase with antibodies. Kinetic properties of phosphofructokinase in complexes with antibodies (PMID 125608).
  D-Fructose 6-phosphate + ATP => D-Fructose 1,6-bisphosphate + ADP; tissue skeletal muscle; cofactor Mg2+; rate law Hill Cooperativity; pH 7.6, 22 °C; S_half(D-Fructose 6-phosphate) 0.00095 M, concentration(unknown compound) 0.01 mg/ml, concentration(D-Fructose 6-phosphate) 0 to 0.005 M, concentration(ATP) 0.003 M, Hill coefficient(D-Fructose 6-phosphate) 1.96, concentration(Mg2+) 0.004 M
  ATP + D-Fructose 6-phosphate => ADP + D-Fructose 1,6-bisphosphate; tissue skeletal muscle; cofactor Mg2+; rate law Hill Cooperativity; pH 7.6, 22 °C; Hill coefficient(D-Fructose 6-phosphate) 1.06, concentration(unknown compound) 0.01 mg/ml, S_half(D-Fructose 6-phosphate) 0.0006 M, concentration(Mg2+) 0.004 M, concentration(D-Fructose 6-phosphate) 0 to 0.005 M, concentration(ATP) 0.003 M
Oryctolagus cuniculus: 6-phosphofructokinase (EC 2.7.1.11), PFKM (P00511). Source: The fructose 6-phosphate site of phosphofructokinase. Epimeric specificity (PMID 131802).
  D-Fructose 6-phosphate + ATP => ADP + D-Fructose 1,6-bisphosphate; tissue muscle; pH 7.8, 28 °C; concentration(ATP) 0.001 M, Km(D-Fructose 6-phosphate) 4.3e-05 ± 9e-06 M, Vmax 0.0023 ± 0.0001167 mol s^-1 g^-1
Oryctolagus cuniculus: 6-phosphofructokinase (EC 2.7.1.11), PFKM (P00511). Source: Studies of 1-deoxy-D-fructose, 1-deoxy-D-glucitol, and 1-deoxy-D-minnitol as antimetabolites (PMID 135580).
  D-Fructose 6-phosphate + ATP => D-Fructose 1,6-bisphosphate + ADP; tissue muscle; rate law Hill Cooperativity; pH 7.2, 30 °C; concentration(D-Fructose 6-phosphate) 1.8e-05 to 0.0006 M, Hill coefficient(D-Fructose 6-phosphate) 0.002 M, concentration(ATP) 0.001 M
  ATP + D-Fructose 6-phosphate => D-Fructose 1,6-bisphosphate + ADP; tissue muscle; inhibited by 1-Deoxy-D-fructose 6-phosphate; rate law Hill Cooperativity with inhibition; pH 7.2, 30 °C; concentration(D-Fructose 6-phosphate) 1.8e-05 to 0.0006 M, concentration(1-Deoxy-D-fructose 6-phosphate) 0.0015 M, concentration(ATP) 0.001 M, Hill coefficient(D-Fructose 6-phosphate) 0.002 M
Oryctolagus cuniculus: 6-phosphofructokinase (EC 2.7.1.11), PFKM (P00511). Source: The effect of the sesquiterpene lactones from Geigeria on glycolytic enzymes (PMID 2936349).
  D-Fructose 6-phosphate + ATP => ADP + D-Fructose 1,6-bisphosphate; tissue muscle; inhibited by Griesenin; IC50(Griesenin) 0.0008 M, concentration(Enzyme) 7e-09 M
  D-Fructose 6-phosphate + ATP => ADP + D-Fructose 1,6-bisphosphate; tissue muscle; inhibited by Vermeerin; concentration(Enzyme) 7e-09 M, IC50(Vermeerin) 0.0008 M
  D-Fructose 6-phosphate + ATP => ADP + D-Fructose 1,6-bisphosphate; tissue muscle; inhibited by Gafrinin; IC50(Gafrinin) 0.0007 M, concentration(Enzyme) 7e-09 M
  ATP + D-Fructose 6-phosphate => ADP + D-Fructose 1,6-bisphosphate; tissue muscle; inhibited by Ivalin; rate law Irreversible inactivation; pH 7.4, 25 °C; concentration(unknown compound) 5e-07 M, rate const. 0.03667 s^-1, concentration(Ivalin) 0.00013 to 0.00054 M, Ki(Ivalin) 0.0013 M

Reaction: ATP + D-Fructose 6-phosphate <-> ADP + D-Fructose 1,6-bisphosphate (SABIO-RK)